Pathway figure: Summary scheme of the mechanisms underlying the inhibition by IDHP of isoprenaline‐induced cardiac fibrosis
Paper: A metabolite of Danshen formulae attenuates cardiac fibrosis induced by isoprenaline, via a NOX2/ROS/p38 pathway. Qian Yin, et al. Br J Pharmacol. 2015 Dec;172(23):5573-5585. PMC4667860, F8
Text mining of the figure suggests these Homo sapiens genes: MAPK13, MAPK14, MAPK11, MAPK12, CYBB

Caption: Summary scheme of the mechanisms underlying the inhibition by IDHP of isoprenaline‐induced cardiac fibrosis. IDHP inhibits the expression of NOX2, thus blocking the signalling pathway of NOX2/ROS/p38, by which isoprenaline induced fibrosis in rat heart.
